Reaction: L-Proline + Acceptor <-> Reduced acceptor + (S)-1-Pyrroline-5-carboxylate (SABIO-RK)
Pathways: Arginine and proline metabolism; Biosynthesis of secondary metabolites; Metabolic pathways
KEGG Reaction: R01253